Organism: Homo sapiens
Source: CORUM
Cell line: BJAB B-cell lymphoma cell line
Purification: coimmunoprecipitation; proximity ligation assay
Reference: PMID 28182009

Subunits (2):
- CD40 (CD40 molecule): Tumor necrosis factor receptor superfamily member 5
- TNFRSF10B (TNF receptor superfamily member 10b): Tumor necrosis factor receptor superfamily member 10B

Complex: CD40-TNFRSF10B complex
CD40 mediates receptor self-assembly and can also form receptor heteromers with either FAS or TRAILR2 in the Burkitt B-cell lymphoma BJAB cell line. These heteromers also form at the endogenous level, and appear to be dynamic, driven by the preferential association of CD40 with TRAILR2 over Fas. Receptor heteromer formation can negatively regulate CD40L-induced responses, suggesting that the formation of heteromers between receptors with opposite functions may represent the most apical regulation of TNFRSF signalling.
Synonyms: CD40-TRAILR2 complex
Functions: regulation of adaptive immune response; tumor necrosis factor receptor superfamily complex; tumor necrosis factor receptor activity; tumor necrosis factor-mediated signaling pathway
